Type: complex
Organism: Homo sapiens

Targets:
[this complex] up-regulates the activity of CASP3 by cleavage. PMID 15657060, PMID 9390557

Regulator: Caspase 9 complex
Identifier: SIGNOR-C229
Members: CASP9